EC 2.4.1.34: 1,3-beta-glucan synthase (BRENDA) (part 2 of 4)

Cofactors:
- ATP (enhances activity); Candida albicans [Orlean 1982]
- ATP (inhibits); Arachis hypogaea [Kamat 1992]

Metals and ions:
- no requirement for metal cations; Saccharomyces cerevisiae [Shematek 1980]
- Ca2+; Beta vulgaris, Daucus carota, Oryza sativa, Arabidopsis thaliana [Fredrikson 1989, Lawson 1989, Kuribayashi 1992, Him 2001]
- Ca2+ (1,3-beta-glucan synthase 2); Saprolegnia monoica [Billon-Grand 1997]
- Ca2+ (activates); Brassica oleracea, Gossypium hirsutum, Nicotiana tabacum, Arabidopsis thaliana [Fredrikson 1991, Li 1993, Aidemark 2009]
- Ca2+ (activation is half-maximal at about 0.05 mM); Beta vulgaris [Morrow 1986]
- Ca2+ (optimum concentration 2-5 mM); Arachis hypogaea [Kamat 1992]
- Ca2+ (required); Arachis hypogaea, Spinacia oleracea [Kamat 1992, Fredrikson 1992]
- Ca2+ (stimulates at low concentration, inhibits at high concentrations); Saccharomyces cerevisiae [Lopez-Romero 1978]
- Mg2+ (1,3-beta-glucan synthase 2); Saprolegnia monoica [Billon-Grand 1997]
- Mg2+ (15 mM MgCl2 stimulates at 0.01 mM UDPglucose, decreases at 1 mM UDPglucose); Citrus aurantiifolia [Beltran 1978]
- Mg2+ (activates); Nicotiana tabacum, Arabidopsis thaliana [Aidemark 2009]
- Mg2+ (activates by increasing their affinity to Ca2+); Spinacia oleracea [Fredrikson 1992]
- Mg2+ (stimulates); Gossypium hirsutum, Beta vulgaris, Saccharomyces cerevisiae [Delmer 1977, Li 1993, Morrow 1986, Lopez-Romero 1978]
- Mn2+ (1,3-beta-glucan synthase 2); Saprolegnia monoica [Billon-Grand 1997]
- Mn2+ (less effective than Ca2+); Beta vulgaris [Morrow 1986]
- Mn2+ (less effective than Mg2+); Saccharomyces cerevisiae [Lopez-Romero 1978]
- Mn2+ (stimulates at low concentrations, inhibits at high concentrations); Saccharomyces cerevisiae [Lopez-Romero 1978]
- Sr2+ (stimulates, less effective than Ca2+); Beta vulgaris [Morrow 1986]

Activators (+):
- Callose synthase activity is assosiated with ca. 200-kDa polypeptide.; Triticum aestivum [Voigt 2006]
- activation by substrate; Gossypium hirsutum [Delmer 1977]
- enzyme shows activity without addition of a primer; Euglena gracilis [Marechal 1964]
- maximal activity in presence of 0.75 mM Ca2+, 0.5 mM EGTA and 5 mM cellobiose at pH 7.5 and 30°C; Daucus carota [Lawson 1989]
- membrane-bound stimulator, probably a glycoprotein may represent a natural effector which modulates enzyme activity during membrane flow leading to the delivery of active enzymes at the cell surface; Saprolegnia monoica [Girard 1991]
- reaction requires addition of glycerol, bovine serum albumin and ATP or GTP for maximal activity; Saccharomyces cerevisiae [Shematek 1980]
- the somatic isozyme is activated by wounding; Nicotiana alata [Brownfield 2008]
- 3-[(cholamidopropyl)dimethyl(ammonio)]propanesulfonate (stimulate); Arachis hypogaea [Kamat 1992]
- Acylcarnitine (inhibition in presence of digitonin, stimulation in absence of digitonin within a certain concentration range); Glycine max [Kauss 1986]
- alamethicin (channel-forming peptide, required for in vitro enzyme measurements); Nicotiana tabacum, Arabidopsis thaliana [Aidemark 2009]
- beta-furfuryl-beta-D-glucoside (stimulation); Spinacia oleracea [Fredrikson 1992]
- beta-linked glucosides (stimulate); Gossypium hirsutum [Delmer 1977]
- beta-methyl-D-glucoside (stimulate); Beta vulgaris [Morrow 1986]
- bovine serum albumin (enhances activity); Saccharomyces cerevisiae, Neurospora crassa, Papiliotrema laurentii, Wickerhamomyces anomalus, Schizophyllum commune, Exophiala dermatitidis, Achlya ambisexualis [Cabib 1987]
- CaCl2 (7 mM, 2fold increase in activity); Cryptococcus neoformans [Maligie 2005]
- cellobiose (no effect); Arachis hypogaea, Saccharomyces cerevisiae [Kamat 1992, Lopez-Romero 1978]
- cellobiose (stimulate); Euglena gracilis, Brassica oleracea, Gossypium hirsutum, Beta vulgaris, Spinacia oleracea, Citrus aurantiifolia [Marechal 1964, Fredrikson 1991, Li 1993, Morrow 1986, Fredrikson 1992, Beltran 1978]
- cellobiose (weakly stimulation at 20 mM but in presence of Ca2+ maximal stimulation); Arabidopsis thaliana [Him 2001]
- cellobiosylglucose (stimulate); Euglena gracilis [Marechal 1964]
- CHAPS (pollen CalS isozyme is activated in vitro by the detergent CHAPS, but activation is not associated with a detectable change in the molecular mass of the NaGSL1 polypeptide); Nicotiana alata [Brownfield 2008]
- cytochalasin (slightly activating); Arabidopsis thaliana [Aidemark 2009]
- D-glucose (stimulate); Beta vulgaris, Citrus aurantiifolia [Morrow 1986, Beltran 1978]
- D-glucosides (stimulate); Euglena gracilis, Beta vulgaris [Marechal 1964, Morrow 1986]
- D-glucosides (up to 12fold activation); Beta vulgaris [Morrow 1986]
- Digitonin (stimulate); Arachis hypogaea [Kamat 1992]
- Echinocandin B (inhibition in presence of digitonin, stimulation in absence of digitonin within a certain concentration range); Glycine max [Kauss 1986]
- EDTA (maximal activity at 50 mM); Cryptococcus neoformans [Maligie 2005]
- gentiobiose (stimulate); Beta vulgaris, Neurospora crassa [Morrow 1986, Quigley 1987]
- glycerol (stimulate); Saccharomyces cerevisiae [Cabib 1987]
- GTP; Saccharomyces cerevisiae, Neurospora crassa, Papiliotrema laurentii, Wickerhamomyces anomalus, Schizophyllum commune, Exophiala dermatitidis, Achlya ambisexualis [Cabib 1987]
- GTP (and its analogs stimulate, GTPgammaS is the most potent stimulator); Candida albicans [Orlean 1982]
- GTP (inhibits); Arachis hypogaea [Kamat 1992]
- hydroquinone-beta-D-glucoside (stimulate); Beta vulgaris [Morrow 1986]
- laminaribiose (no reaction as primer); Neurospora crassa [Quigley 1987]
- laminaribiose (stimulate); Euglena gracilis, Beta vulgaris, Neurospora crassa [Marechal 1964, Morrow 1986, Quigley 1987]
- lysophosphatidylcholine (inhibition in presence of digitonin, stimulation in absence of digitonin within a certain concentration range); Glycine max [Kauss 1986]
- maltose (stimulate); Beta vulgaris, Citrus aurantiifolia [Morrow 1986, Beltran 1978]
- MgCl2 (5 mM, 3fold increase in activity); Cryptococcus neoformans [Maligie 2005]
- platelet-activating factor (inhibition in presence of digitonin, stimulation in absence of digitonin within a certain concentration range); Glycine max [Kauss 1986]
- polyamines (stimulate); Beta vulgaris [Fredrikson 1989]
- Polyols (stimulate); Beta vulgaris, Spinacia oleracea [Fredrikson 1989, Fredrikson 1992]
- Salicin (stimulate); Euglena gracilis [Marechal 1964]
- spermine (stimulate); Brassica oleracea, Spinacia oleracea [Fredrikson 1991, Fredrikson 1992]
- sucrose (stimulate); Citrus aurantiifolia [Beltran 1978]
- Trypsin (pollen CalS isozyme, in contrast to the somatic isozyme, is activated in vitro by the proteolytic enzyme trypsin, but activation is not associated with a detectable change in the molecular mass of the NaGSL1 polypeptide. Some CalS activity is lost with longer incubations with trypsin); Nicotiana alata [Brownfield 2008]

Inhibitors (-):
- Preincubation with nMAb-KT eliminate the inhibition of Candida growth by scFv antibodies, suggestig that the observed cytocidal effect of scFv antibodies is due to their structural resemblance to HM-1.; Candida albicans, [Candida] glabrata, Candida parapsilosis, Candida tropicalis, Saccharomyces cerevisiae [Selvakumar 2006]
- enzyme activity is inhibited by ethanol extract of Salvia miltiorrhiza; Candida albicans [Lee 2015]
- not inhibited by caspofungin acetate (CFA); Fusarium solani [Ha 2006]
- the somatic isozyme is inactivated by trypsin, in contrast to the pollen isozyme; Nicotiana alata [Brownfield 2008]
- (1R,3R,6aS,7R,8R,10bR,12aR)-1,6a,8,10a-tetramethyl-8-[(2R)-3-methylbutan-2-yl]-2-[[(2R)-1-methylpyrrolidin-2-yl]methoxy]-3-[5-(pyridin-4-yl)-1H-1,2,4-triazol-1-yl]-1,3,4,6,6a,7,8,9,10,10a,10b,11,12,12a-tetradecahydro-2H-1,4a-(methanooxymethano)chrysene-7-carboxylic acid (IC50: 19 ng/ml, pH and temperature not specified in the publication); Candida albicans [Heasley 2012]
- (1R,3R,6aS,7R,8R,10bR,12aR)-1,6a,8,10a-tetramethyl-8-[(2R)-3-methylbutan-2-yl]-2-[[(2R)-2-methylpyrrolidin-2-yl]methoxy]-3-[5-(pyridin-4-yl)-1H-1,2,4-triazol-1-yl]-1,3,4,6,6a,7,8,9,10,10a,10b,11,12,12a-tetradecahydro-2H-1,4a-(methanooxymethano)chrysene-7-carboxylic acid (IC50: 4 ng/ml, pH and temperature not specified in the publication); Candida albicans [Heasley 2012]
- (1R,3R,6aS,7R,8R,10bR,12aR)-1,6a,8,10a-tetramethyl-8-[(2R)-3-methylbutan-2-yl]-2-[[(2S)-1-methylpyrrolidin-2-yl]methoxy]-3-[5-(pyridin-4-yl)-1H-1,2,4-triazol-1-yl]-1,3,4,6,6a,7,8,9,10,10a,10b,11,12,12a-tetradecahydro-2H-1,4a-(methanooxymethano)chrysene-7-carboxylic acid (IC50: 61 ng/ml, pH and temperature not specified in the publication); Candida albicans [Heasley 2012]
- (1R,3R,6aS,7R,8R,10bR,12aR)-1,6a,8,10a-tetramethyl-8-[(2R)-3-methylbutan-2-yl]-3-[5-(pyridin-4-yl)-1H-1,2,4-triazol-1-yl]-2-[(2R)-pyrrolidin-2-ylmethoxy]-1,3,4,6,6a,7,8,9,10,10a,10b,11,12,12a-tetradecahydro-2H-1,4a-(methanooxymethano)chrysene-7-carboxylic acid (IC50: 22 ng/ml, pH and temperature not specified in the publication); Candida albicans [Heasley 2012]
- (1R,3R,6aS,7R,8R,10bR,12aR)-1,6a,8,10a-tetramethyl-8-[(2R)-3-methylbutan-2-yl]-3-[5-(pyridin-4-yl)-1H-1,2,4-triazol-1-yl]-2-[(2S)-pyrrolidin-2-ylmethoxy]-1,3,4,6,6a,7,8,9,10,10a,10b,11,12,12a-tetradecahydro-2H-1,4a-(methanooxymethano)chrysene-7-carboxylic acid (IC50: 18 ng/ml, pH and temperature not specified in the publication); Candida albicans [Heasley 2012]
- (1R,3R,6aS,7R,8R,10bR,12aR)-2-[[(2R)-1,2-dimethylpyrrolidin-2-yl]methoxy]-1,6a,8,10a-tetramethyl-8-[(2R)-3-methylbutan-2-yl]-3-[5-(pyridin-4-yl)-1H-1,2,4-triazol-1-yl]-1,3,4,6,6a,7,8,9,10,10a,10b,11,12,12a-tetradecahydro-2H-1,4a-(methanooxymethano)chrysene-7-carboxylic acid (IC50: 6.4 ng/ml, pH and temperature not specified in the publication); Candida albicans [Heasley 2012]
- (1R,6aS,7R,8R,10bR,12aR)-1,6a,8,10a-tetramethyl-8-[(2R)-3-methylbutan-2-yl]-3-[5-(pyridin-4-yl)-1H-1,2,4-triazol-1-yl]-2-[[(2R)-2,3,3-trimethyl-2-(methylamino)butyl]oxy]-1,3,4,6,6a,7,8,9,10,10a,10b,11,12,12a-tetradecahydro-2H-1,4a-(methanooxymethano)chrysene-7-carboxylic acid (IC50: 2 ng/ml, pH and temperature not specified in the publication); Candida albicans [Heasley 2012]
- (2,6-difluoro-phenyl)-carbamic acid 3-(4-benzothiazol-2-yl-piperazine-1-yl)-propyl ester (The piperazine propanol derivative GS1578 was identified as a potent inhibitor against 1,3-beta-D-glucan synthase, IC50: 0.16 microM.); Candida albicans [Kondoh 2005]
- 1,2-Bis(O-aminophenoxy)ethane-N,N,N',N'-tetraacetate; Arachis hypogaea [Kamat 1992]
- 5-azido-UDP-glucose; Aspergillus fumigatus [Beauvais 1993]
- 8-hydroxyquinoline; Saccharomyces cerevisiae [Lopez-Romero 1978]
- Acylcarnitine (inhibition in presence of digitonin, stimulation in absence of digitonin within a certain concentration range); Glycine max [Kauss 1986]
- ADP; Aspergillus fumigatus [Beauvais 1993]
- aerothrinicin 1; Saccharomyces cerevisiae [Ishihara 2007]
- anidulafungin (an antifungal echinocandin drug, inhibition profile of wild-type and mutant enzymes); [Candida] glabrata [Garcia-Effron 2009]
- ATP; Arachis hypogaea, Aspergillus fumigatus [Kamat 1992, Beauvais 1993]
- ATP (both 1,3-beta-glucan synthases); Saprolegnia monoica [Billon-Grand 1997]
- ATP (enhances activity); Candida albicans [Orlean 1982]
- Ca2+ (1,3-beta-glucan synthase 1); Saprolegnia monoica [Billon-Grand 1997]
- Ca2+ (at high concentration, stimulation at low concentration); Saccharomyces cerevisiae [Lopez-Romero 1978]
- caspofungin; Alternaria infectoria [Anjos 2012]
- caspofungin (50% inhibition at 0.00013 mg/ml); Aspergillus fumigatus, Saccharomyces cerevisiae [Maligie 2005]
- caspofungin (50% inhibition at 0.004 mg/ml); Neurospora crassa [Maligie 2005]
- caspofungin (50% inhibition at 0.016 mg/ml); Cryptococcus neoformans [Maligie 2005]
- caspofungin (IC50: 0.3 microgram/ml, pH 7.5, temperature not specified); Schizosaccharomyces pombe [Martins 2011]
- caspofungin (an antifungal echinocandin drug, inhibition profile of wild-type and mutant enzymes); [Candida] glabrata [Garcia-Effron 2009]
- caspofungin (exposure of strain RG101 to caspofungin during growth yields a modified enzyme that is drug insensitive (4 log orders) in kinetic inhibition assays, and this insensitivity is also observed for enzymes isolated from clinical isolates. The lipid microenvironment of the enzyme with resistance induced by caspofungin reveals a prominent increase in the abundances of dihydrosphingosine and phytosphingosine. Exogenous addition of dihydrosphingosine and phytosphingosine to the sensitive enzyme recapitulates the drug insensitivity of the caspofungin-derived enzyme. Caspofungin induces mitochondrion-derived reactive oxygen species, and dampening reactive oxygen species formation by antimycin A or thiourea eliminates drug-induced resistance); Aspergillus nidulans [Satish 2019]
- caspofungin (treatment with caspofungin at either the growth-inhibitory concentration (0.5 microg/ml) or paradoxical growth-inducing concentration (4 microg/ml) for 24 h causes similar abnormalities, including wider, hyperbranched hyphae, increased septation, and repeated hyphal tip lysis, followed by regenerative intrahyphal growth. At both concentrations, Fks1 initially mislocalizes from the hyphal tips to vacuoles. Only continuous exposure to 4 microg/ml of caspofungin for 48 h leads to recovery of the normal hyphal morphology with renewed localization of Fks1 to hyphal tips. Farnesol blocks paradoxical growth and relocalizes Fks1 and regulatory subunit Rho1 to vacuoles); Aspergillus fumigatus [Moreno-Velasquez 2017]
- caspofungin (very high caspofungin concentrations exert an additional antifungal activity besides inhibition of the beta-1,3-glucan synthase. Exposure to inhibitory caspofungin concentrations causes initial growth deprivation independently of the capability of the drug concentration to induce the paradoxical effect, i.e. the resumption of growth of otherwise susceptible strains at higher drug concentrations. Paradoxically growing hyphae emerge from microcolonies essentially devoid of beta-1,3-glucan. These hyphae expose beta-1,3-glucan again, suggesting that beta-1,3-glucan synthesis is restored. Expression of the beta-1,3-glucan synthase Fks1 is an essential requirement for the paradoxical effect. Overexpression of Fks1 renders Emericella nidulans more susceptible, whereas reduced expression leads to hyphae that are more resistant to the growth-inhibitory and limited fungicidal activity of caspofungin); Aspergillus fumigatus [Loiko 2017]
- Caspofungin acetate; Candida albicans [Ha 2006]
- Caspofungin acetate (IC50: 30nM); Aspergillus fumigatus [Ha 2006]
- cilofungin; Aspergillus fumigatus, Candida albicans, Neurospora crassa [Wood 1998]
- cilofungin (50% inhibition at 0.064 mg/ml); Cryptococcus neoformans [Maligie 2005]
- cilofungin (maximal inhibition at 1.25 mM is 80%; non-competitive inhibition); Aspergillus fumigatus [Beaulieu 1994]
- cilofungin (non-competitive inhibition); Candida albicans [Beaulieu 1994]
- Co2+; Saccharomyces cerevisiae [Lopez-Romero 1978]
- Congo red (non competitive); Saprolegnia monoica [Nodet 1990]
- CTP; Arachis hypogaea [Kamat 1992]
- D-glucono-1,5-lactone; Saccharomyces cerevisiae [Lopez-Romero 1978]
- Digitonin; Aspergillus fumigatus [Beaulieu 1994]
- dihydrosphingosine (non-competitive inhibition); Saccharomyces cerevisiae [Abe 2001]
- diphosphate; Aspergillus fumigatus [Beauvais 1993]
- Echinocandin B; Aspergillus nidulans [Kelly 1996]
- Echinocandin B (inhibition in presence of digitonin, stimulation in absence of digitonin within a certain concentration range); Glycine max [Kauss 1986]
- EDTA; Saccharomyces cerevisiae [Lopez-Romero 1978]
- EDTA (fully reversible by addition of Ca2+); Arachis hypogaea [Kamat 1992]
- EGTA; Saccharomyces cerevisiae [Lopez-Romero 1978]
- EGTA (fully reversible by addition of Ca2+); Arachis hypogaea [Kamat 1992]
- enfumafungin (IC50: 40 microgram/ml, pH 7.5, temperature not specified); Schizosaccharomyces pombe [Martins 2011]
- ethanol; Arabidopsis thaliana, Nicotiana tabacum [Aidemark 2009]
- GDP; Aspergillus fumigatus [Beauvais 1993]
- Glycylglycine buffer (0.75 M); Euglena gracilis [Marechal 1964]
- GTP; Arachis hypogaea [Kamat 1992]
- GTP (both 1,3-beta-glucan synthases); Saprolegnia monoica [Billon-Grand 1997]
- GTP (enhances activity); Candida albicans [Orlean 1982]
- HM-1 (HM-1 inhibits the growth of yeast cells by forming a pore at the growing tip of the daughter cell, resulting in the formation of a protruding structure and eventual cell death.); Candida albicans, [Candida] glabrata, Candida parapsilosis, Candida tropicalis, Saccharomyces cerevisiae [Selvakumar 2006]
- KCl; Euglena gracilis [Marechal 1964]
- L-733,560; Saccharomyces cerevisiae [Ishihara 2007]
- lysophosphatidylcholine (inhibition in presence of digitonin, stimulation in absence of digitonin within a certain concentration range); Glycine max [Kauss 1986]
- Mg2+ (1,3-beta-glucan synthase 1); Saprolegnia monoica [Billon-Grand 1997]
- micafungin (an antifungal echinocandin drug, inhibition profile of wild-type and mutant enzymes); [Candida] glabrata [Garcia-Effron 2009]
- MK 991; Aspergillus fumigatus, Candida albicans [Wood 1998]
- Mn2+ (1,3-beta-glucan synthase 1); Saprolegnia monoica [Billon-Grand 1997]
- Mn2+ (at high concentration, stimulation at low concentration); Saccharomyces cerevisiae [Lopez-Romero 1978]
- monomeric single-chain variable fragment (scFv) (All four scFvs (scFv-A1, scFv-A2, scFv-A3, scFv-A4) inhibit beta-1,3-glucan-synthase. Most cultured cells treated with scFvs (3h) have a pearlike structure with protruding materials, characteristic of pore formation and similar to the morphology change after treatment with HM-1. These clearly indicate that the scFvs appear to have the same effect as HM-1 on sensitive yeast cells.); Candida albicans, [Candida] glabrata, Candida parapsilosis, Candida tropicalis, Saccharomyces cerevisiae [Selvakumar 2006]
- N-ethylmaleimide (0.16 mM, partial inhibition); Exophiala dermatitidis, Neurospora crassa, Papiliotrema laurentii, Saccharomyces cerevisiae, Schizophyllum commune, Wickerhamomyces anomalus [Cabib 1987]
- N-ethylmaleimide (weak); Saccharomyces cerevisiae [Lopez-Romero 1978]
- Na2SO4; Euglena gracilis [Marechal 1964]
- NaCl; Euglena gracilis [Marechal 1964]
- Natural inhibitor in green Euglena cells; Euglena gracilis [Marechal 1964]
- Nonidet P-40; Arachis hypogaea [Kamat 1992]
- octylglucoside; Arachis hypogaea [Kamat 1992]
- oleic acid; Saccharomyces cerevisiae [Ko 1994]
- orizabin IX (IC50: 0.181 mg/ml); Saccharomyces cerevisiae [Castelli 2002]
- orizabin V (IC50: 0.155 mg/ml); Saccharomyces cerevisiae [Castelli 2002]
- orizabin X (IC50: 0.070 mg/ml); Saccharomyces cerevisiae [Castelli 2002]
- orizabin XI (IC50: 0.072 mg/ml); Saccharomyces cerevisiae [Castelli 2002]
- orizabin XIV (IC50: 0.074 mg/ml); Saccharomyces cerevisiae [Castelli 2002]
- orizabin XIX (IC50: 0.062 mg/ml); Saccharomyces cerevisiae [Castelli 2002]
- orizabin XV (IC50: 0.149 mg/ml); Saccharomyces cerevisiae [Castelli 2002]
- orizabin XVII (IC50: 0.078 mg/ml); Saccharomyces cerevisiae [Castelli 2002]
- orizabin XX (IC50: 0.065 mg/ml); Saccharomyces cerevisiae [Castelli 2002]
- oryzalin; Arabidopsis thaliana, Nicotiana tabacum [Aidemark 2009]
- p-chloromercuribenzoate; Saccharomyces cerevisiae [Lopez-Romero 1978]
- p-hydroxymercuribenzoate; Euglena gracilis [Marechal 1964]
- papulacandin (IC50: 0.02 microgram/ml, pH 7.5, temperature not specified); Schizosaccharomyces pombe [Martins 2011]
- papulacandin B; Saccharomyces cerevisiae [Ko 1994]
- papulacandin B (IC50: 0.1 mg/ml); Saccharomyces cerevisiae [Castelli 2002]
- phosphoenolpyruvate; Euglena gracilis [Marechal 1964]
- Phospholipase A2 (fatty acids and lysophospholipids are the inhibitory moieties); Saccharomyces cerevisiae [Ko 1994]
- Phospholipase C (fatty acids and lysophospholipids are the inhibitory moieties); Saccharomyces cerevisiae [Ko 1994]
- phytosphingosine (non-competitive inhibition); Saccharomyces cerevisiae [Abe 2001]
- platelet-activating factor (inhibition in presence of digitonin, stimulation in absence of digitonin within a certain concentration range); Glycine max [Kauss 1986]
- pneumocandin (IC50: 120 microgram/ml, pH 7.5, temperature not specified); Schizosaccharomyces pombe [Martins 2011]
- Sarkosyl; Aspergillus fumigatus [Beaulieu 1994]
- Showdomycin (0.1 mM, partial inhibition); Exophiala dermatitidis, Neurospora crassa, Papiliotrema laurentii, Saccharomyces cerevisiae, Schizophyllum commune, Wickerhamomyces anomalus [Cabib 1987]
- Sirofluor (fluorochrome from aniline blue); Beta vulgaris [Morrow 1986]
- TDPglucose; Candida albicans [Orlean 1982]
- tricolorin A (IC50: 0.085 mg/ml); Saccharomyces cerevisiae [Castelli 2002]
- tricolorin B (IC50: 0.132 mg/ml); Saccharomyces cerevisiae [Castelli 2002]
- tricolorin C (IC50: 0.135 mg/ml); Saccharomyces cerevisiae [Castelli 2002]
- tricolorin D (IC50: 0.087 mg/ml); Saccharomyces cerevisiae [Castelli 2002]
- tricolorin E (IC50: 0.099 mg/ml); Saccharomyces cerevisiae [Castelli 2002]
- tricolorin F (IC50: more than 0.250 mg/ml); Saccharomyces cerevisiae [Castelli 2002]
- tricolorin I (IC50: 0.106 mg/ml); Saccharomyces cerevisiae [Castelli 2002]
- Triton X-100; Arachis hypogaea, Aspergillus fumigatus [Kamat 1992, Beaulieu 1994]
- UDP; Euglena gracilis, Arachis hypogaea, Saccharomyces cerevisiae, Spinacia oleracea, Aspergillus fumigatus, Phytophthora sojae [Marechal 1964, Kamat 1992, Shematek 1980, Fredrikson 1992, Lopez-Romero 1978, Beauvais 1993, Antelo 1998]
- UMP; Arachis hypogaea, Aspergillus fumigatus [Kamat 1992, Beauvais 1993]
- unsaturated fatty acids (trienoic acids most effective); Glycine max [Kauss 1986]
- UTP; Arachis hypogaea, Aspergillus fumigatus [Kamat 1992, Beauvais 1993]

References:
[Marechal 1964] Marechal, L.R.; Goldemberg, S.H. Uridine diphosphate glucose-beta-1,3-glucan-beta-3-glucosyltransferase from Euglena gracilis (1964), J. Biol. Chem., 239, 3163-3167.
[Fredrikson 1991] Fredrikson, K.; Kjellbom, P.; Larsson, C. Isolation and polypeptide composition of 1,3-beta-glucan synthase from plasma membranes of Brassica oleracea (1991), Physiol. Plant., 81, 289-294.
[Fredrikson 1989] Fredrikson, K.; Larsson, C. Activation of 1,3-beta-glucan synthase by calcium, spermine and cellobiose. Localizaton of activator sites using inside-out plasma membrane vesicles (1989), Physiol. Plant., 77, 196-201.
[Delmer 1977] Delmer, D.P.; Heiniger, U.; Kulow, C. UDP-glucose-beta-glucan glucosyltransferase in developing cotton fibres. I: Kinetic and physiological properties (1977), Plant Physiol., 59, 713-718.
[Cabib 1987] Cabib, E.; Kang, M.S. Fungal 1,3-beta-glucan synthase (1987), Methods Enzymol., 138, 637-642.
[Li 1993] Li, L.; Brown, R.M. beta-Glucan synthesis in cotton fibre. II. Regulation and kinetic properties of beta-glucan synthases (1993), Plant Physiol., 101, 1143-1148.
[Morrow 1986] Morrow, D.L.; Lucas, W.J. (1->3)-beta-D-Glucan synthase from sugar beet (1986), Plant Physiol., 81, 171-176.
[Lawson 1989] Lawson, S.G.; Mason, T.L.; Sabin, R.D.; Sloan, M.E.; Drake, R.R.; Haley, B.E.; Wasserman, B.P. UDP-glucose: (1,3)-beta-glucan synthase from Daucus carota L. Characterization, photoaffinity labeling and solubilization (1989), Plant Physiol., 90, 101-108.
[Kamat 1992] Kamat, U.; Garg, R.; Sharma, C.B. Purification to homogeneity and characterization of a 1,3-beta-glucan (callose) synthase from germinating Arachis hypogaea cotyledons (1992), Arch. Biochem. Biophys., 298, 731-739.
[Shematek 1980] Shematek, E.M.; Braatz, J.A.; Cabib, E. Biosynthesis of the yeast cell wall. I. Preparation and properties of beta-(1->3)glucan synthetase (1980), J. Biol. Chem., 255, 888-894.
[Orlean 1982] Orlean, P.A.B. (1,3)-beta-D-Glucan synthase from budding and filamentous cultures of the dimorphic fungus Candida albicans (1982), Eur. J. Biochem., 127, 397-403.
[Quigley 1987] Quigley, D.R.; Selitrennikoff, C.P. beta-Linked disaccharides stimulate, but do not act as primer for, beta(1-3)glucan synthase activity of Neurospora crassa (1987), Curr. Microbiol., 15, 181-184.
[Nodet 1990] Nodet, P.; Girard, V.; Fevre, M. Congo red inhibits in vitro beta-glucan synthases of Saprolegnia (1990), FEMS Microbiol. Lett., 69, 225-228.
[Girard 1991] Girard, V.; Fevre, M. Solubilization of a membrane-bound stimulator of 1,3-beta-glucan synthase from Saprolegnia (1991), Plant Sci., 76, 193-200.
[Kauss 1986] Kauss, H.; Jeblick, W. Influence of free fatty acids, lysophosphatidylcholine, platelet-activating factor, acylcarnitine, and echinocandin B on 1,3-beta-D-glucan synthase and callose synthesis (1986), Plant Physiol., 80, 7-13.
[Fredrikson 1992] Fredrikson, K.; Larsson, C. Activators and inhibitors of the plant plasma membrane 1,3-beta-glucan synthase (1992), Biochem. Soc. Trans., 20, 710-713.
[Beltran 1978] Beltran, J.P.; Carbonell, J. 1,3-beta-Glucan synthase from Citrus phloem (1978), Phytochemistry, 17, 1531-1532.
[Kuribayashi 1992] Kuribayashi, I.; Kimura, S.; Morita, T.; Igaue, I. Characterization and Solubilization of ?-Glucan Synthases from Cultured Rice Cells. (1992), Biosci. Biotechnol. Biochem., 56, 388-393.
[Lopez-Romero 1978] Lopez-Romero, E.; Ruiz-Herrera, J. Properties of beta-glucan synthase from Saccharomyces cerevisiae (1978), Antonie van Leeuwenhoek, 44, 329-339.
[Ko 1994] Ko, Y.T.; Frost, D.J.; Ho, C.T.; Ludescher, R.D.; Wasserman, B.P. Inhibition of yeast (1,3)-beta-glucan synthase by phospholipase A2 and its reaction products (1994), Biochim. Biophys. Acta, 1193, 31-40.
[Abe 2001] Abe, M.; Nishida, I.; Minemura, M.; Qadota, H.; Seyama, Y.; Watanabe, T.; Ohya, Y. Yeast 1,3-beta-glucan synthase activity is inhibited by phytosphingosine localized to the endoplasmic reticulum (2001), J. Biol. Chem., 276, 26923-26930.
[Castelli 2002] Castelli, M.V.; Cortes, J.C.; Escalante, A.M.; Bah, M.; Pereda-Miranda, R.; Ribas, J.C.; Zacchino, S.A. In vitro inhibition of 1,3-beta-glucan synthase by glycolipids from convolvulaceous species (2002), Planta Med., 68, 739-742.
[Him 2001] Him, J.L.K.; Pelosi, L.; Chanzy, H.; Putaux, J.L.; Bulone, V. Biosynthesis of (1->3)-beta-D-glucan (callose) by detergent extracts of a microsomal fraction from Arabidopsis thaliana (2001), Eur. J. Biochem., 268, 4628-4638.
[Kelly 1996] Kelly, R.; Register, E.; Hsu, M.J.; Kurtz, M.; Nielsen, J. Isolation of a gene involved in 1,3-beta-glucan synthesis in Aspergillus nidulans and purification of the corresponding protein (1996), J. Bacteriol., 178, 4381-4391.
[Beauvais 1993] Beauvais, A.; Drake, R.; Ng, K.; Diaquin, M.; Latge, J.P. Characterization of the 1,3-beta-glucan synthase of Aspergillus fumigatus (1993), J. Gen. Microbiol., 139, 3071-3078.
[Beaulieu 1994] Beaulieu, D.; Tang, J.; Yan, S.B.; Vessels, J.M.; Radding, J.A.; Parr, T.R., Jr. Characterization and cilofungin inhibition of solubilized Aspergillus fumigatus (1,3)-beta-D-glucan synthase (1994), Antimicrob. Agents Chemother., 38, 937-944.
[Wood 1998] Wood, R.L.; Miller, T.K.; Wright, A.; McCarthy, P.; Taft, C.S.; Pomponi, S.; Selitrennikoff, C.P. Characterization and optimization of in vitro assay conditions for (1,3)beta-glucan synthase activity from Aspergillus fumigatus and Candida albicans for enzyme inhibition screening (1998), J. Antibiot., 51, 665-675.
[Antelo 1998] Antelo, L.; Cosio, E.G.; Hertkorn, N.; Ebel, J. Partial purification of a GTP-insensitive (1->3)-beta-glucan synthase from Phytophthora sojae (1998), FEBS Lett., 433, 191-195.
[Billon-Grand 1997] Billon-Grand, G.; Marais, M.F.; Joseleau, J.P.; Girard, V.; Gay, L.; Fevre, M. A novel 1,3-?-glucan synthase from the oomycete Saprolegnia monoica. (1997), Microbiology, 143, 3175-3183.
[Maligie 2005] Maligie, M.A.; Selitrennikoff, C.P. Cryptococcus neoformans resistance to echinocandins: (1,3)beta-glucan synthase activity is sensitive to echinocandins (2005), Antimicrob. Agents Chemother., 49, 2851-2856.
[Selvakumar 2006] Selvakumar, D.; Miyamoto, M.; Furuichi, Y.; Komiyama, T. Inhibition of fungal beta-1,3-glucan synthase and cell growth by HM-1 killer toxin single-chain anti-idiotypic antibodies (2006), Antimicrob. Agents Chemother., 50, 3090-3097.
[Kondoh 2005] Kondoh, O.; Inagaki, Y.; Fukuda, H.; Mizuguchi, E.; Ohya, Y.; Arisawa, M.; Shimma, N.; Aoki, Y.; Sakaitani, M.; Watanabe, T. Piperazine propanol derivative as a novel antifungal targeting 1,3-beta-D-glucan synthase (2005), Biol. Pharm. Bull., 28, 2138-2141.
[Ha 2006] Ha, Y.S.; Covert, S.F.; Momany, M. FsFKS1, the 1,3-beta-glucan synthase from the caspofungin-resistant fungus Fusarium solani (2006), Eukaryot. Cell, 5, 1036-1042.
[Ishihara 2007] Ishihara, S.; Hirata, A.; Nogami, S.; Beauvais, A.; Latge, J.P.; Ohya, Y. Homologous subunits of 1,3-beta-glucan synthase are important for spore wall assembly in Saccharomyces cerevisiae (2007), Eukaryot. Cell, 6, 143-156.
[Voigt 2006] Voigt, C.A.; Schaefer, W.; Salomon, S. A comprehensive view on organ-specific callose synthesis in wheat (Triticum aestivum L.): glucan synthase-like gene expression, callose synthase activity, callose quantification and deposition (2006), Plant Physiol. Biochem., 44, 242-247.
[Garcia-Effron 2009] Garcia-Effron, G.; Lee, S.; Park, S.; Cleary, J.D.; Perlin, D.S. Effect of Candida glabrata FKS1 and FKS2 mutations on echinocandin sensitivity and kinetics of 1,3-beta-D-glucan synthase: implication for the existing susceptibility breakpoint (2009), Antimicrob. Agents Chemother., 53, 3690-3699.
[Brownfield 2008] Brownfield, L.; Wilson, S.; Newbigin, E.; Bacic, A.; Read, S. Molecular control of the glucan synthase-like protein NaGSL1 and callose synthesis during growth of Nicotiana alata pollen tubes (2008), Biochem. J., 414, 43-52.
[Aidemark 2009] Aidemark, M.; Andersson, C.; Rasmusson, A.; Widell, S. Regulation of callose synthase activity in situ in alamethicin-permeabilized Arabidopsis and tobacco suspension cells (2009), BMC Plant Biol., 9, 27.
[Heasley 2012] Heasley, B.H.; Pacofsky, G.J.; Mamai, A.; Liu, H.; Nelson, K.; Coti, G.; Peel, M.R.; Balkovec, J.M.; Greenlee, M.L.; Liberator, P.; Meng, D.; Parker, D.L.; Wilkening, R.R.; Apgar, J.M.; Racine, F.; Hsu, M.J.; Giacobbe, R.A.; Kahn, J.N. Synthesis and biological evaluation of antifungal derivatives of enfumafungin as orally bioavailable inhibitors of beta-1,3-glucan synthase (2012), Bioorg. Med. Chem. Lett., 22, 6811-6816.
[Martins 2011] Martins, I.M.; Cortes, J.C.; Munoz, J.; Moreno, M.B.; Ramos, M.; Clemente-Ramos, J.A.; Duran, A.; Ribas, J.C. Differential activities of three families of specific beta(1,3)glucan synthase inhibitors in wild-type and resistant strains of fission yeast (2011), J. Biol. Chem., 286, 3484-3496.
[Anjos 2012] Anjos, J.; Fernandes, C.; Silva, B.M.; Quintas, C.; Abrunheiro, A.; Gow, N.A.; Goncalves, T. beta(1,3)-glucan synthase complex from Alternaria infectoria, a rare dematiaceous human pathogen (2012), Med. Mycol., 50, 716-725.
[Lee 2015] Lee, H.S.; Kim, Y. Antifungal activity of Salvia miltiorrhiza against Candida albicans is associated with the alteration of membrane permeability and (1,3)-beta-D-glucan synthase activity (2015), J. Microbiol. Biotechnol., 26, 610-617.
[Moreno-Velasquez 2017] Moreno-Velasquez, S.D.; Seidel, C.; Juvvadi, P.R.; Steinbach, W.J.; Read, N.D. Caspofungin-mediated growth inhibition and paradoxical growth in Aspergillus fumigatus involve fungicidal hyphal tip lysis coupled with regenerative intrahyphal growth and dynamic changes in beta-1,3-glucan synthase localization (2017), Antimicrob. Agents Chemother., 61, e00710 .
[Loiko 2017] Loiko, V.; Wagener, J. The paradoxical effect of echinocandins in Aspergillus fumigatus relies on recovery of the beta-1,3-glucan synthase Fks1 (2017), Antimicrob. Agents Chemother., 61, e01690 .
[Satish 2019] Satish, S.; Jimenez-Ortigosa, C.; Zhao, Y.; Lee, M.; Dolgov, E.; Krueger, T.; Park, S.; Denning, D.; Kniemeyer, O.; Brakhage, A.; Perlin, D. Stress-induced changes in the lipid microenvironment of beta-(1,3)-D-glucan synthase cause clinically important echinocandin resistance in Aspergillus fumigatus (2019), mBio, 10, e00779 .